Pathway figure: Proposed model
Paper: The hypothalamic–pituitary–gonadal axis controls muscle stem cell senescence through autophagosome clearance. Ji‐Hoon Kim, et al. J Cachexia Sarcopenia Muscle. 2021 Feb;12(1):177-191. PMC7890269, F7
Text mining of the figure suggests these Homo sapiens genes: TFEB, ESR2, AR
Text mining of the figure suggests these Mus musculus genes: Tfeb, Esr2, Ar

Caption: A proposed model. In youthful environment, sex steroid hormones controlled by the HPG axis transcriptionally induce the expression of Tfeb in muscle stem cells (MuSCs). Tfeb drives the expression of the entire network of genes that contain the coordinated lysosomal expression and regulation (CLEAR) motif in their promoters. Accordingly, the autophagy–lysosome pathway maintains stemness and quiescence of MuSCs. However, at early stage, decreased sex hormone signalling by functional decline of the HPG axis at old age or inhibition of GnRH results in decrease of Tfeb and autophagy and lysosomal genes, which leads to impaired autophagosome clearance and accumulation of bulk autophagy substrates (LC3, p62/Ub) and ROS. At late stage, the gradual increase of ROS by prolonged decrease of the HPG axis reaches the level similar to that of geriatric MuSCs and then eventually provokes entry into senescence, which is relevant to an organism's normal aging process: impaired autophagy clearance at an early stage and then cellular senescence at the late stage. Importantly, Tfeb overexpression in geriatric or sex hormone signalling‐disrupted MuSCs rescues impaired autophagy–lysosome system and reverts MuSC function. Therefore, the HPG‐Tfeb axis would be a key contributor to the aging of MuSCs. HPG, hypothalamic–pituitary–gonadal.
